3-amino-4-hydroxybenzoate + acetyl-CoA = 3-acetylamino-4-hydroxybenzoate + CoA
Rhea reaction RHEA:56316

Participants:
- 3-amino-4-hydroxybenzoate: CHEBI:60005; formula C7H6NO3, charge -1; SMILES Nc1cc(C(=O)[O-])ccc1O
- acetyl-CoA [acetyl-CoA(4−)]: CHEBI:57288; formula C23H34N7O17P3S, charge -4; SMILES CC(=O)SCCNC(=O)CCNC(=O)[C@H](O)C(C)(C)COP(=O)([O-])OP(=O)([O-])OC[C@H]1O[C@@H](n2cnc3c(N)ncnc32)[C@H](O)[C@@H]1OP(=O)([O-])[O-]
- 3-acetylamino-4-hydroxybenzoate [3-acetamido-4-hydroxybenzoate]: CHEBI:140533; formula C9H8NO4, charge -1; SMILES CC(=O)Nc1cc(C(=O)[O-])ccc1O
- CoA [coenzyme A(4−)]: CHEBI:57287; formula C21H32N7O16P3S, charge -4; SMILES CC(C)(COP(=O)([O-])OP(=O)([O-])OC[C@H]1O[C@@H](n2cnc3c(N)ncnc32)[C@H](O)[C@@H]1OP(=O)([O-])[O-])[C@@H](O)C(=O)NCCC(=O)NCCS
Reaction SMILES (left to right): NC1=C(O)C=CC(C(=O)[O-])=C1.CC(=O)SCCNC(=O)CCNC(=O)[C@H](O)C(C)(C)COP(=O)([O-])OP(=O)([O-])OC[C@H]1O[C@@H](N2C=NC3=C2N=CN=C3N)[C@H](O)[C@@H]1OP(=O)([O-])[O-]>>CC(=O)NC1=CC(C(=O)[O-])=CC=C1O.CC(C)(COP(=O)([O-])OP(=O)([O-])OC[C@H]1O[C@@H](N2C=NC3=C2N=CN=C3N)[C@H](O)[C@@H]1OP(=O)([O-])[O-])[C@@H](O)C(=O)NCCC(=O)NCCS
Status: approved, chemically balanced.
Gene Ontology function: GO:0004060 arylamine N-acetyltransferase activity
Cross-references: MetaCyc RXN-13870
Specific form of: an arylamine + acetyl-CoA = an N-acetylarylamine + CoA (RHEA:16613)

Literature: PMID:17158669
